RNA Sequencing of the Human Milk Fat Layer Transcriptome Reveals Distinct Gene Expression Profiles at Three Stages of Lactation
RNA Sequencing of the Human Milk Fat Layer Transcriptome Reveals Distinct Gene Expression Profiles at Three Stages of Lactation. Danielle G. Lemay, et al. PLoS One. 2013;8(7):e67531. PMC3702532, Figure 7

Panel A: Strong up-regulation of genes encoding insulin signaling proteins occurs between colostral and transitional stages; Panel B: signaling is attenuated between transitional and mature stages. Panels A-B: Gene symbols are detailed in . Color denotes change in gene expression from colostrum to transitional (Panel A) or transitional to mature (Panel B): red = significant increase, green = significant decrease, and yellow = no significant change in expression between stages; gray = no member of this gene family is expressed >0.5 FPKM during either stage being compared. Differences with p<0.05 after adjustment for multiple hypothesis testing (method = “BH”) were deemed statistically significant. Symbols: ↓ activation; ⊥ inhibition; –>indirect effect. Full symbol key at http://www.genome.jp/kegg/document/help_pathway.html.

Candidate Homo sapiens genes, from OCR of the figure and alias matching: EXOC7, SORBS1, FLOT2, CRK, RHOQ, SH2B2, CBLB, TRIP10, INPPL1, FASN, SREBF1, PRKCZ, HK1, PTPN1, FBP1, FOXO1, MAPK9, PCK2, TRIB3, PIK3R2, GSK3B, INS, PDPK1, CALM2, PYGB, TSC2, TSC1, PDE3B, PRKAR1A, LIPE, RHEB, PTPRE, JUN, IGFBP2, MTOR, RPS6, RPTOR, IGFBP1, EIF4E2, IGF2R, MAP2K2, SHC1, GRB2, SOS2, ARAF, FOS, SLC2A1, ACACB, MAP3K1, IKBKB, IRS2, INSR, GYS1, PPP1CB, PTPRF, BAD, RPS6KB2, HRAS, MAPK3
